“Prion diseases pathway” from the Kyoto Encyclopedia of Genes and Genomes (KEGG) database with genes significantly modulated in brain samples from ASD patients that have been color-coded from blue (downregulated) to red (upregulated)
Transcriptomic Analysis Reveals Abnormal Expression of Prion Disease Gene Pathway in Brains from Patients with Autism Spectrum Disorders. Salvo Danilo Lombardo, et al. Brain Sci. 2020 Apr;10(4):200. PMC7226514, F2

Possible Homo sapiens genes, matched automatically to the figure's text: NOM1, ST2, EGR1
